Reaction: N,N-dimethyl-1,4-phenylenediamine,aniline:NADP+ oxidoreductase
KEGG reaction R05711

[Equation]
N,N-Dimethyl-1,4-phenylenediamine + Aniline + 2 NADP+ <=> para-(Dimethylamino)azobenzene + 2 NADPH + 2 H+

[Compounds]
* NADPH (C00005, C21H30N7O17P3)
* NADP+ (C00006, C21H29N7O17P3)
* H+ (C00080, H)
* Aniline (C00292, C6H7N)
* para-(Dimethylamino)azobenzene (C03764, C14H15N3)
* N,N-Dimethyl-1,4-phenylenediamine (C04203, C8H12N2)

[Substrate-product pairs]
* NADPH / NADP+ (RC00001)
* Aniline / para-(Dimethylamino)azobenzene (RC00252)
* para-(Dimethylamino)azobenzene / N,N-Dimethyl-1,4-phenylenediamine (RC00252)

[Enzymes]
* azobenzene reductase (EC 1.7.1.6)

[Cross-references]
* RHEA: 16272
